Complex: Nkx3.2-SMAD1-SMAD4 complex
Species: Mus musculus
Database: CORUM
Description: Complex formation is enhanced in the presence of BMP signalling.
Functions: regulation of RNA biosynthetic process; regulation of transcription, DNA-templated; transmembrane receptor protein serine/threonine kinase signaling pathway; nucleus
Cell line: COS cells
Purification: anti tag coimmunoprecipitation
Reference: PMID 14612411

Subunits (3):
- Smad4 (SMAD family member 4): Mothers against decapentaplegic homolog 4
- Nkx3-2 (NK3 homeobox 2): Homeobox protein Nkx-3.2
- Smad1 (SMAD family member 1): Mothers against decapentaplegic homolog 1
